# N-acetylglutamate synthase
KEGG ortholog K22476
EC: 2.3.1.1

## Reactions catalysed
* Acetyl-CoA + L-Glutamate <=> CoA + N-Acetyl-L-glutamate (R00259)

## Pathways
* Arginine biosynthesis (map00220)
* Metabolic pathways (map01100)
* Biosynthesis of secondary metabolites (map01110)
* 2-Oxocarboxylic acid metabolism (map01210)
* Biosynthesis of amino acids (map01230)

## Functional classification
* Enzymes > 2. Transferases > 2.3  Acyltransferases > 2.3.1  Transferring groups other than aminoacyl groups > 2.3.1.1  amino-acid N-acetyltransferase

## Genes in model organisms
* Mycobacterium tuberculosis H37Rv: Rv0428c

## Cross-references
* COG: COG0456
* GO: 0004042

## References
* Petri K et al. A novel type of N-acetylglutamate synthase is involved in the first step of arginine biosynthesis in Corynebacterium glutamicum. BMC Genomics 14:713 (2013) PMID:24138314
